3,4-dihydroxyacetophenone
Homo sapiens, Comparative Toxicogenomics Database, MeSH C032940

Interactions in context:
- COMT protein results in increased methylation of 3,4-dihydroxyacetophenone (PMID 11160877)
